# Glycerol-3-phosphate O-acyltransferase 2 (GPT2, YKR067W, UniProt P36148); also called G-3-P acyltransferase 2, Dihydroxyacetone phosphate acyltransferase 2, DHAP-AT 2, Glycerol-3-phosphate / dihydroxyacetone phosphate acyltransferase 2

Organism: Saccharomyces cerevisiae S288C
EC: 2.3.1.15, 2.3.1.42
Location: Membrane; Multi-pass membrane protein (Probable)
General function: Involved in acyltransferase activity
Specific function: G-3-P/dihydroxyacetone phosphate dual substrate-specific sn-1 acyltransferase

## Pathways
Cardiolipin Biosynthesis (PW002431); Cardiolipin Biosynthesis CL(10:0/10:0/10:0/28:0) (PW003484); Cardiolipin Biosynthesis CL(10:0/10:0/10:0/30:0) (PW003501); Cardiolipin Biosynthesis CL(10:0/10:0/12:0/26:0) (PW003502); Cardiolipin Biosynthesis CL(10:0/10:0/12:0/28:0) (PW003503); Glycerophospholipid metabolism (ec00564)

## Metabolites
Coenzyme A; Glycerol 3-phosphate; 1-palmitoylglycerone 3-phosphate; Dihydroxyacetone phosphate acyl ester; Palmityl-CoA; Dihydroxyacetone phosphate; hexadec-2-enoyl-CoA; palmitoyl-CoA; oleoyl-CoA; hydron; PA(16:0/0:0); Glycerone phosphate; 1-oleyl-2-lyso-phosphatidate; 1-oleoyl-2-lyso-glycerone phosphate

## Gene Ontology
Function: catalytic activity; transferase activity; transferase activity, transferring acyl groups; transferase activity, transferring acyl groups other than amino-acyl groups; acyltransferase activity
Process: metabolic process

## References
PMID 11544256, PMID 8196765, PMID 14562106, PMID 12872131, PMID 16847258, PMID 17330950, PMID 17563356, PMID 18407956